Glycosphingolipid metabolism
Homo sapiens pathway, WikiPathways WP5292
Classified as: ganglioside metabolic pathway; lipid metabolic pathway; sphingolipid biosynthetic pathway

Glycosphingolipid metabolism, based on sphingomap. Initial top level pathway

Steps of the pathway (the order is not curated; it follows the arrows of the diagram):
1. GlcCer => Ceramide (catalysed by (GBA3, GBA1, GBA2); Rhea 13270; EC:3.2.1.45)
2. GlcCer => LacCer (catalysed by (B4GALT5, B4GALT6); Rhea 31496; EC:2.4.1.274)
3. Ceramide => GlcCer (catalysed by UGCG; Rhea 12089; EC:2.4.1.80)
4. Ceramide => GalCer (catalysed by UGT8; Rhea 13094; EC:2.4.1.47)
5. GalCer => Ceramide (catalysed by GALC; Rhea 14298; EC:3.2.1.46)
6. GalCer => SM4 (catalysed by GAL3ST1; Rhea 20614; EC:2.8.2.11; PMID 8830034)
7. GalCer => GM4 (catalysed by ST3GAL5; Rhea 47601; EC:2.4.3.9)
8. GalCer => CDG (catalysed by A4GALT; Rhea 60061)
9. SM4 => GalCer (catalysed by ARSA; Rhea 21301; EC:3.1.6.8)
10. CDG -> [Gala series]
11. LacCer => GlcCer (Rhea 48061; PMID 4522795)
12. LacCer => Lc3Cer (catalysed by B3GNT5; Rhea 13906; EC:2.4.1.206)
13. LacCer => Gb3 (catalysed by A4GALT; Rhea 11925; EC:2.4.1.228)
14. LacCer => SM3 (catalysed by GAL3ST1; Rhea 41737; EC:2.8.2.11; PMID 8830034)
15. LacCer => iGb3 (catalysed by A3GALT2; Rhea 42001; EC:2.4.1.87; PMID 10854427)
16. LacCer => GM3 (catalysed by ST3GAL5; Rhea 18418; EC:2.4.3.9)
17. LacCer => GA2 (catalysed by B4GALNT1; Rhea 47565; EC:2.4.1.92; PMID 7890749)
18. Lc3Cer => nLc4Cer (catalysed by (B4GALT3, B4GALT1 (B4GALT4), B4GALT4); Rhea 31500; EC:2.4.1.275)
19. Lc3Cer => LM1 (catalysed by (B3GALT1, B3GALT2); Rhea 16046; EC:2.4.1.86)
20. nLc4Cer -> [Neolacto series]
21. LM1 -> [Lacto series]
22. Gb3 => LacCer (catalysed by GLA; Rhea 21113; EC:3.2.1.22; PMID 10838196)
23. Gb3 -> [Globo series]
24. iGb3 -> [isoGlobo series]
25. GM3 => LacCer (catalysed by (NEU4, NEU3); Rhea 47901; EC:3.2.1.18)
26. GM3 -> [Ganglio series]
27. GA2 -> [Ganglio series]

Gene products (22): GBA3, A3GALT2, NEU4, UGCG, A4GALT, GBA1, GLA, GALC, UGT8, B4GALT3, B4GALT5, B4GALT4, B3GALT1, GBA2, NEU3, B4GALNT1, ARSA, B3GNT5, GAL3ST1, B3GALT2, B4GALT6, ST3GAL5

Small molecules: GlcCer, GA2, nLc4Cer, GM4, LacCer, GalCer, Gb3, Ceramide, GM3, CDG, iGb3, LM1, SM4, SM3, Lc3Cer

Linked pathways: Lacto series; Neolacto series; Ganglio series; Globo series; Gala series; isoGlobo series
Literature for components:
- NEU4: PMID 15847605
- GLA: PMID 10838196
References:
- Keusch JJ et al. (2000) Expression cloning of a new member of the ABO blood group glycosyltransferases, iGb3 synthase, that directs the synthesis of isoglobo-glycosphingolipids. J Biol Chem. PMID 10854427
- Honke K et al. (1996) Purification and characterization of 3'-phosphoadenosine-5'-phosphosulfate:GalCer sulfotransferase from human renal cancer cells. J Biochem. PMID 8830034
- Merril AH Jr (2005) SphinGOMAP--a web-based biosynthetic pathway map of sphingolipids and glycosphingolipids. Glycobiology. PMID 15938018
- Kase R et al. (2000) Characterization of two alpha-galactosidase mutants (Q279E and R301Q) found in an atypical variant of Fabry disease. Biochim Biophys Acta. PMID 10838196
- Wenger DA et al. (1974) Globoid cell leukodystrophy: deficiency of lactosyl ceramide beta-galactosidase. Proc Natl Acad Sci U S A. PMID 4522795
- Yamashiro S et al. (1995) Substrate specificity of beta 1,4-N-acetylgalactosaminyltransferase in vitro and in cDNA-transfected cells. GM2/GD2 synthase efficiently generates asialo-GM2 in certain cells. J Biol Chem. PMID 7890749
- Yamaguchi K et al. (2005) Evidence for mitochondrial localization of a novel human sialidase (NEU4). Biochem J. PMID 15847605